Receptor: Il17rb
Organism: Mus musculus
Protein name: Interleukin-17 receptor B

Ligands in cell-cell communication lists:
1. Il17b (Interleukin-17B): listed by Baccin 2020, Cain 2020, CellChatDB v2, CellTalkDB, ConnectomeDB2025, LIANA mouse consensus, NicheNet v1, OmniPath ligrecextra, Skelly 2018, Yuzwa 2016; IL17 signalling; secreted signaling; KEGG: mmu04060; inferred from the human pair; stimulation; Interleukin; secreted ligand; curators' verdict: not expressed; PMID 10749887, 28704706, 24011563, 11058597
2. Il25 (Interleukin-25): listed by Baccin 2020, Cain 2020, CellTalkDB, ConnectomeDB2025, NicheNet v1, OmniPath ligrecextra, Skelly 2018, Yuzwa 2016; inferred from the human pair; stimulation; Interleukin; secreted ligand; curators' verdict: not expressed; PMID 19400908, 11058597, 19838198, 24011563, 35863378